Xenobiotic detoxification enabled by efflux pump complex mexAB-OprM (P. aeruginosa PA01)
Organism: Pseudomonas aeruginosa PAO1
Type: Gene Ontology causal activity model
Gene products: mexA, mexB, mexR, nalD, oprM

Activities in causal order:
1. transcription cis-regulatory region binding, enabled by mexR [PMID 11208776]
   input: mexA [PMID 11208776]
   part of: negative regulation of DNA-templated transcription (part of negative regulation of transmembrane transport) [PMID 10671465, PMID 11208776]
   small-molecule inhibitor (-): pyocyanine
   indirectly negatively regulates (-) step 3 (efflux pump complex efflux transmembrane transporter activity) [PMID 11208776]

2. transcription cis-regulatory region binding, enabled by nalD [GO_REF:0000033, PMID 40794867]
   input: mexA [PMID 17028276, PMID 40794867]
   part of: negative regulation of DNA-templated transcription (part of negative regulation of transmembrane transport) [GO_REF:0000117, PMID 17028276]
   small-molecule inhibitor (-): pyocyanine
   indirectly negatively regulates (-) step 3 (efflux pump complex efflux transmembrane transporter activity) [GO_REF:0000033, PMID 40794867]

3. efflux transmembrane transporter activity, enabled by efflux pump complex (made of mexA, mexB, oprM) [PMID 33009415]
   carbapenems => carbapenems (located in extracellular region) [PMID 33009415]
   occurs in: cell envelope [PMID 11114896]
   part of: xenobiotic export from cell [PMID 33009415]